AMP deaminase (AMPD, UniProt O80452)

Organism: Arabidopsis thaliana
EC: 3.5.4.6/3.5.4.17

Function
AMP deaminase is an enzyme in the cytosol that catalyzes a reaction in the AMP degradation pathway whereby AMP is converted into IMP.

Reactions catalysed
Adenosine monophosphate + Hydrogen Ion + Water => Inosinic acid + Ammonium